Relations of Homo sapiens 3-(all-trans-octaprenyl)benzene-1,2-diol in HumanCyc, through Pathway Commons
The pairs below are inferred automatically from reactions and complexes. Any citations are for those, not for the pair itself.

3-(all-trans-octaprenyl)benzene-1,2-diol is used to produce 2-methoxy-6-(all-trans-octaprenyl)phenol; S-adenosyl-L-homocysteine zwitterion.
3-(all-trans-octaprenyl)benzene-1,2-diol reacts with S-adenosyl-L-methionine zwitterion.